Target: SURF2
Organism: Homo sapiens
Identifier: Q15527
Protein name: Surfeit locus protein 2

Regulation collected from pathway and interaction resources:
1. YY1 (Transcriptional repressor protein YY1) induces transcription of SURF2 [ExTRI, GEREDB, NTNU.Curated, TRRUST, DoRothEA confidence D; PMID 10858544, 7607503, 8034020]
2. AR (Androgen receptor) regulates transcription of SURF2 [HTRIdb; PMID 20610535]
3. FOXP3 (Forkhead box protein P3) regulates transcription of SURF2 [HTRIdb; PMID 20554955]
4. MYC (Myc proto-oncogene protein) induces transcription of SURF2 [TRRUST, DoRothEA confidence D; PMID 10858544]
5. Binding partners, no direction known: APP [HINT, InnateDB; PMID 21244100, 21832049]; B4GALT3 [HPRD, SPIKE; PMID 16169070]; PLAUR [HPRD, SPIKE; PMID 16169070]; RPL5 [HINT, IntAct, Lit-BM-17; PMID 33961781, 35271311, 21900206, 26186194]

Intercellular roles and location: intracellular